Relations of Homo sapiens CASP6 in Comparative Toxicogenomics Database, through Pathway Commons
Gene-to-gene relations here were derived automatically, often by joining two papers through a shared chemical. They need not mean that one gene acts on the other.

CASP6 changes the state of KRT14; KRT16; KRT17; LMNA [PMID 8655646, 8663580, 11953316].
CASP6 has its expression controlled by BMF [PMID 25321483]; CDKN1A [PMID 18483502]; DFFB [PMID 31401084]; INS [PMID 28628672]; NPM1 [PMID 25242579]; PPARA [PMID 19710929].
CASP6 has its state changed by AS3MT [PMID 21912678, 22868225, 24845704, 32650499]; BCL2 [PMID 30576621]; CALM1 [PMID 16935404]; CYP2A6 [PMID 11376561, 18212800, 18497562]; CYP3A4 [PMID 19487251, 21362627]; FADD [PMID 21362627]; GSTM1 [PMID 21912678, 32650499]; GSTO2 [PMID 21912678, 32650499]; GSTT1 [PMID 21912678, 32650499]; HSD11B1 [PMID 21362627, 21453287]; IFNA1 [PMID 16568373, 18497562]; IFNA13 [PMID 16568373, 18497562]; IFNG [PMID 16568373, 18497562]; MTR [PMID 21912678, 28889078]; RIPK1 [PMID 21362627]; SLCO1B1 [PMID 16534140, 21362627, 21912678, 23970802, 31299240]; SLCO1B3 [PMID 16534140, 21362627, 31299240]; TNFRSF10B [PMID 21362627]; TNFSF10 [PMID 11750847, 15572759, 18497562, 19939880].
CASP6 is affected by (-)-anisomycin [PMID 17341418]; (-)-epigallocatechin 3-gallate [PMID 22079256]; 17beta-estradiol [PMID 15086513, 19693291, 21826169, 23019147, 23373633]; 2,2',4,4'-Tetrabromodiphenyl ether [PMID 27589474]; 3-chloropropane-1,2-diol [PMID 27732882]; 3-isobutyl-1-methyl-7H-xanthine [PMID 28628672]; 5-aza-2'-deoxycytidine [PMID 19037991]; 5-fluorouracil [PMID 18497562, 34151400]; Arsenic [PMID 11134558, 19962721, 27838757]; Arsenic Trioxide [PMID 11940349]; Copper [PMID 20931265]; Glyphosate [PMID 31874349]; LY294002 [PMID 17341418]; N(alpha)-methyl-L-tryptophan [PMID 31054353]; N-acetyl-L-cysteine [PMID 19954742, 37146930]; Panduratin A [PMID 16497706]; Resveratrol [PMID 15763656, 16518869, 18497562, 23557933, 37482209]; SB 203580 [PMID 17341418]; Terfenadine [PMID 16569656]; Trolox [PMID 17341418]; U0126 [PMID 17341418]; Vincristine [PMID 16001973]; acetylsalicylic acid [PMID 15481331, 17644113]; acrolein [PMID 19596284]; acrylamide [PMID 32763439].
CASP6 is affected by all-trans-retinoic acid [PMID 23724009, 33167477]; anthra[1,9-cd]pyrazol-6(2H)-one [PMID 15501958, 17341418, 19954742]; azadirachtin A [PMID 20429769]; bendamustine [PMID 12948851]; benzo[a]pyrene [PMID 21632981, 27901495]; benzo[a]pyrene diol epoxide I [PMID 20018196]; bis(2-chloroethyl) sulfide [PMID 12482751, 16935404, 18342354]; bisphenol A [PMID 21277958, 28628672]; bortezomib [PMID 16617327, 17510429]; cadmium atom [PMID 24376830]; calcitriol [PMID 20699664]; cannabidiol [PMID 27932991, 30096889, 33019509]; capsaicin [PMID 19939880]; carbamazepine [PMID 24752500]; casticin [PMID 27862857]; celecoxib [PMID 15572759]; chalcones [PMID 30576621]; chelerythrine [PMID 26124276]; cisplatin [PMID 27392435]; cladribine [PMID 11672427, 12948851]; cobalt dichloride [PMID 19376846]; copper(II) sulfate [PMID 19549813]; cyclosporin A [PMID 20106945, 25562108, 27989131]; deoxycholic acid [PMID 17644113]; dexamethasone [PMID 28628672].
CASP6 is affected by diclofenac [PMID 24752500]; dicrotophos [PMID 28302478]; dihydroceramide [PMID 17586710]; dimethylarsinic acid; doxorubicin [PMID 15870702, 16001973, 17437844, 17922852, 19801490]; equol [PMID 18973749]; ethyl methanesulfonate [PMID 23649840]; flavonols [PMID 28235426]; fluoride salt [PMID 19962721]; folic acid [PMID 16361273]; formaldehyde [PMID 23649840]; gemcitabine [PMID 20699664]; glycidyl methacrylate [PMID 36641056]; hydrogen peroxide [PMID 20044591, 21179406]; hydroquinone [PMID 15452088]; indometacin [PMID 17341418, 28628672]; ivermectin [PMID 32959892]; ketamine [PMID 19001360]; leupeptin [PMID 15086513]; lipopolysaccharide [PMID 20848084]; lovastatin [PMID 11720884]; methotrexate [PMID 18483502]; mitoxantrone [PMID 12948851]; paracetamol [PMID 21420995, 33387578]; pirinixic acid [PMID 19710929].
CASP6 is affected by potassium chromate [PMID 22079256]; potassium dichromate [PMID 37146930]; propylparaben [PMID 24481588]; pyrethrins [PMID 35321623]; quercetin [PMID 20803121, 21632981, 30152185]; rottlerin [PMID 21362627]; selenomethylselenocysteine [PMID 25321483]; simvastatin [PMID 19253821]; staurosporine [PMID 26124276]; sunitinib [PMID 31533062]; surfactin peptide [PMID 19954742]; talmapimod [PMID 16617327]; testosterone enanthate [PMID 17440010]; thiosemicarbazone [PMID 20931265]; tributylstannane [PMID 31401084]; ursodeoxycholic acid [PMID 21362627]; valproic acid [PMID 24935251, 29154799, 37505509]; zoledronic acid [PMID 17070308].